Organism: Pasteurella multocida (strain Pm70)

Sub-pathway: XMP from xanthine
Step 1 of 1: Xanthine-guanine phosphoribosyltransferase, gene gpt (PM1369), UniProt Q9CL73, EC 2.4.2.-, 2.4.2.22
  guanine + 5-phospho-alpha-D-ribose 1-diphosphate => GMP + diphosphate [RHEA:25424]
  xanthine + 5-phospho-alpha-D-ribose 1-diphosphate => XMP + diphosphate [RHEA:10800]
  hypoxanthine + 5-phospho-alpha-D-ribose 1-diphosphate => IMP + diphosphate [RHEA:17973]
  Cofactors: Mg(2+)
  Location: Cell inner membrane; Peripheral membrane protein
  Evidence for the pathway: by sequence model

Pathway: XMP biosynthesis via salvage pathway (purine metabolism) in Pasteurella multocida (strain Pm70).
